microRNA: mmu-miR-511-3p
Species: Mus musculus
Database: miRTarBase
Content: experimentally tested microRNA to target interactions; genes are those of the organism named

Repressed targets with strong evidence (2):
- Rock2 (Rho-associated coiled-coil containing protein kinase 2): Luciferase reporter assay; PMID 22832163
- Tlr4 (toll-like receptor 4): Luciferase reporter assay, Western blotting, qRT-PCR (site GAUGAAUGUUGGGAGUACACAUU); PMID 35155276

Weak evidence from HITS-CLIP, PMID 19536157 (5):
Ca10 Rorb Slc22a8 Alkbh1 D630045J12Rik

Weak evidence from HITS-CLIP, PMID 21258322 (16):
Epas1 Fsd1l Mylk4 Nbeal1 Pstpip2 Rab27a Rab3c Rab9b Rbfox2 Sema6a Sike1 Slc5a8 St18 Vps33b Xpo7 Zfp92

Weak evidence from HITS-CLIP, PMID 23142080 (14):
- Ifi204 (interferon activated gene 204)
- Bcl10 (B cell leukemia/lymphoma 10)
- Zfhx3 (zinc finger homeobox 3)
- Adamts12 (ADAM metallopeptidase with thrombospondin type 1 motif 12)
- Vdr (vitamin D (1,25-dihydroxyvitamin D3) receptor)
- Gm14326 (predicted gene 14326)
- Arsk (arylsulfatase K)
- Fam168b (family with sequence similarity 168, member B)
- Gnb4 (guanine nucleotide binding protein (G protein), beta 4)
- B2m (beta-2 microglobulin)
- Zfp931 (zinc finger protein 931)
- Frmd4a (FERM domain containing 4A)
- Dglucy (D-glutamate cyclase)
- Fblim1 (filamin binding LIM protein 1)

Weak evidence from HITS-CLIP, PMID 23597149 (30):
Abcc9 Adra1b Asb7 Casp8 Ceacam1 Cnih3 Cox15 Dnaaf5 Egfl6 Fbrs Gatc Has2 Igf2 Iglon5 Il18r1 Lifr Lin7a Ly96 Nsd3 Rfx3 Rpusd2 Runx1 Ski Slc6a6 Supt7l
Tmco1 Vps37a Wdr46 Xrcc3 Znrf3

Weak evidence from HITS-CLIP, PMID 25083871 (60):
Slc7a11, Onecut2, Mrgpre, Rabgap1, Clca3a2, Ccpg1, Zfp518b, Gabpb2, Slc28a3, Tbc1d24, Rassf5, Nxpe3, Zfp729a, Entpd1, Wnt7a, Appl1, Zeb2, Mal2, Nat8f2, D630003M21Rik, Lrrc40, Gcnt4, Pgm3, Tmem26, Ell2,
Ubn2, Txlnb, Ptprr, Neu1, Nqo2, Prkcd, Trim12c, Bltp3b, Ado, Folh1, Tln2, Mavs, Drp2, Lcorl, Ccdc85a, Tbx22, Hecw1, Gstt3, Gramd1c, Tmem170b, Klf8, Rgs8, Golt1a, Aplnr, Htt,
Gtf2h2, Plag1, Tsc22d3, Smarca2, Tmem200a, Htr1f, Cd28, Ints8, Steap2, Nat8f4
